# References for The Aminobenzyl Carbon-arsenic Defining Exporter (ABCDE) Family (TC 2.A.131)

Chen, J., J. Zhang, and B.P. Rosen. (2019). Role of ArsEFG in Roxarsone and Nitarsone Detoxification and Resistance. Environ Sci Technol. [Epub: Ahead of Print]